DTMP biosynthesis via salvage pathway in Escherichia coli (strain ATCC 8739 / DSM 1576 / NBRC 3972 / NCIMB 8545 / WDCM 00012 / Crooks)

Class: Pyrimidine metabolism

Sub-pathway: dTMP from thymine
Step 1 of 2: Thymidine phosphorylase, gene deoA (EcolC_3674), UniProt B1IS37, EC 2.4.2.4
  thymidine + phosphate = 2-deoxy-alpha-D-ribose 1-phosphate + thymine [RHEA:16037]
  Evidence for the pathway: by sequence model
